MNXR204291: reaction in the MetaNetX namespace

Reaction: UDP + alpha-D-galactose 1-phosphate = UDP-alpha-D-galactose + nLc5Cer
Not balanced or not checked.
Compounds:
- UDP (MNXM1102128; chebi:58223), C9H11N2O12P2, charge -3, SMILES O=C1C=CN([C@@H]2O[C@H](COP(=O)([O-])OP(=O)([O-])[O-])[C@@H](O)[C@H]2O)C(=O)N1
- alpha-D-galactose 1-phosphate (MNXM1364213; chebi:58336), C6H11O9P, charge -2, SMILES O=P([O-])([O-])O[C@H]1O[C@H](CO)[C@H](O)[C@H](O)[C@H]1O
- UDP-alpha-D-galactose (MNXM1104754; chebi:66914), C15H22N2O17P2, charge -2, SMILES O=C1C=CN([C@@H]2O[C@H](COP(=O)([O-])OP(=O)([O-])O[C@H]3O[C@H](CO)[C@H](O)[C@H](O)[C@H]3O)[C@@H](O)[C@H]2O)C(=O)N1
- nLc5Cer (MNXM1563884; vmhM:acglcgal14acglcgalgluside_hs), C53H92N3O28*, charge 0, SMILES [*]C(=O)N[C@@H](CO[C@@H]1O[C@H](CO)[C@@H](O[C@@H]2O[C@H](CO)[C@H](O)[C@H](O[C@@H]3O[C@H](CO)[C@@H](O[C@@H]4O[C@H](CO)[C@H](O)[C@H](O[C@@H]5O[C@H](CO)[C@@H](O)[C@H](O)[C@H]5NC(C)=O)[C@H]4O)[C@H](O)[C@H]3NC(C)=O)[C@H]2O)[C@H](O)[C@H]1O)[C@@H](O)/C=C/CCCCCCCCCCCCC

The same reaction in each source database:
- VMH B3GNT312g: UDP-D-galactose(2-) + nLc5Cer => h + UDP + i-antigen
- VMH HMR_0890: UDP-D-galactose(2-) + nLc5Cer => h + UDP + i-antigen
